MNXR134599: reaction in the MetaNetX namespace

Reaction: superoxide + (-)-tabersonine = Horhammericine
Not balanced or not checked.
Compounds:
- superoxide (MNXM1107906; chebi:18421), O2, charge -1, SMILES [O][O-]
- (-)-tabersonine (MNXM728250; chebi:57893), C21H25N2O2, charge 1, SMILES CC[C@]12C=CC[NH+]3CC[C@@]4(C5=CC=CC=C5NC4=C(C(=O)OC)C1)[C@@H]32
- Horhammericine (MNXM1371852; seedM:cpd08488), C21H25N2O4, charge 1, SMILES COC(=O)C1C[C@]2(C(C)O)C3OC3C[NH+]3CC[C@@]4(C5=CC=CC=C5N=C14)[C@@H]32

The same reaction in each source database:
- ModelSEED rxn04099: O2- + Tabersonine = Horhammericine
